MNXR118547: reaction in the MetaNetX namespace

Reaction: (Z)-3-(2,4-dihydroxyphenyl)-prop-2-enoate (MNXM114431) = 2,4-dihydroxycinnamate (MNXM34521)
Mass and charge balanced.
Compounds:
- (Z)-3-(2,4-dihydroxyphenyl)-prop-2-enoate (MNXM114431; metacycM:CPD-15147), C9H7O4, charge -1, SMILES O=C([O-])/C=C\C1=CC=C(O)C=C1O
- 2,4-dihydroxycinnamate (MNXM34521; metacycM:CPD-14005), C9H7O4, charge -1, SMILES O=C([O-])/C=C/C1=C(O)C=C(O)C=C1
EC numbers: 5.2.1

The same reaction in each source database:
- MetaCyc RXN-14166: 2,4-dihydroxycinnamate => (Z)-3-(2,4-dihydroxyphenyl)-prop-2-enoate
